Organism: Bacillus cereus (strain Q1)

Sub-pathway: L-methionine from L-homocysteine (MetE route)
Step 1 of 1: 5-methyltetrahydropteroyltriglutamate--homocysteine methyltransferase, gene metE (BCQ_3791), UniProt B9IWL4, EC 2.1.1.14
  5-methyltetrahydropteroyltri-L-glutamate + L-homocysteine = tetrahydropteroyltri-L-glutamate + L-methionine [RHEA:21196]
  Cofactors: Zn(2+)
  Function: Catalyzes the transfer of a methyl group from 5-methyltetrahydrofolate to homocysteine resulting in methionine formation.
  Evidence for the pathway: by sequence model

Pathway: L-methionine biosynthesis via de novo pathway (amino-acid biosynthesis) in Bacillus cereus (strain Q1).
